CXCL6 (chemokine (C-X-C motif) ligand 6 (granulocyte chemotactic protein 2))
Signalling relations curated in SPIKE. Organism: Homo sapiens.

- Interacts with: CXCR1 (IP) [PMID 16189514]; CXCR2 (IP) [PMID 16189514]